Reaction catalysed:
- beta-D-glucose 1-phosphate = beta-D-glucose 6-phosphate
Rhea reactions: beta-D-glucose 1-phosphate = beta-D-glucose 6-phosphate (RHEA:20113)
Cofactors recorded on its proteins: Mg(2+) (7)

Swiss-Prot proteins (7 in 7 organisms):
- Bacillus subtilis (strain 168): yvdM (O06995)
- Escherichia coli (strain K12): ycjU (P77366)
- Lactococcus lactis subsp. lactis (strain IL1403) (Streptococcus lactis): pgmB (P71447)
- Mycobacterium bovis (strain ATCC BAA-935 / AF2122/97): BQ2027_MB3433 (P65070)
- Mycobacterium leprae (strain TN): ML0393 (Q49741)
- Mycobacterium tuberculosis (strain ATCC 25618 / H37Rv): Rv3400 (P9WKZ7)
- Mycobacterium tuberculosis (strain CDC 1551 / Oshkosh): MT3508 (P9WKZ6)

This is EC 5.4.2.6, beta-phosphoglucomutase.
Class: Isomerases (EC 5.-.-.-) > Intramolecular transferases (EC 5.4.-.-) > Phosphotransferases (phosphomutases) (EC 5.4.2.-)
Comments:
- The enzyme is able to autophosphorylate itself with its substrate beta-D-glucose 1-phosphate.
- Although this is a slow reaction, only a single turnover is required for activation.
- Once the phosphorylated enzyme is formed, it generates the reaction intermediate beta-D-glucose 1,6-bisphosphate, which can be used to phosphorylate the enzyme in subsequent cycles. cf. EC 5.4.2.2.
